2-(2-chloro-4-iodophenylamino)-N-cyclopropylmethoxy-3,4-difluoro-5-bromobenzamide
Rattus norvegicus, Comparative Toxicogenomics Database, MeSH C488185

Interactions in context:
- 2-(2-chloro-4-iodophenylamino)-N-cyclopropylmethoxy-3,4-difluoro-5-bromobenzamide inhibits the reaction [IGF1 protein inhibits the reaction [Corticosterone results in decreased expression of IGF1 mRNA]] (PMID 29343424, 29343424)
- 2-(2-chloro-4-iodophenylamino)-N-cyclopropylmethoxy-3,4-difluoro-5-bromobenzamide inhibits the reaction [IGF1 protein inhibits the reaction [Corticosterone results in decreased expression of PCNA mRNA]] (PMID 29343424)
- 2-(2-chloro-4-iodophenylamino)-N-cyclopropylmethoxy-3,4-difluoro-5-bromobenzamide inhibits the reaction [IGF1 protein inhibits the reaction [Corticosterone results in decreased phosphorylation of MAPK1 protein]] (PMID 29343424)
- 2-(2-chloro-4-iodophenylamino)-N-cyclopropylmethoxy-3,4-difluoro-5-bromobenzamide inhibits the reaction [IGF1 protein inhibits the reaction [Corticosterone results in decreased phosphorylation of MAPK3 protein]] (PMID 29343424)
